Roscovitine
Homo sapiens, Comparative Toxicogenomics Database, MeSH D000077546

Roscovitine results in decreased expression of protein:
- CCNA2, PLK1, RBL1, RNR2 (PMID 20100483)
- BIRC5 (PMID 16230394)
- CCND1 (PMID 21217777)
- EGR1 (PMID 26621329)
- XIAP (PMID 16140939)

Roscovitine results in decreased activity of protein:
- CDK2, CSNK1D, DYRK1A (PMID 12534346)
- CDK1 (PMID 15231455)
- CDK5 (PMID 15741232)

Roscovitine results in increased expression of protein:
- RB1, SP1 (PMID 14653808)
- BAX (PMID 16230394)
- TP53 (PMID 16003486)

Roscovitine results in increased expression of mRNA:
- RB1, SP1 (PMID 14653808)
- TOP1 (PMID 24549232)

Roscovitine results in increased activity of protein:
- CASP3, CASP9 (PMID 16140939)

Roscovitine results in decreased phosphorylation of protein:
- DAB2 (PMID 12881709)
- RB1 (PMID 15741232)

Roscovitine affects the expression of protein:
- CDKN1A (PMID 21217777)

Roscovitine affects the localization of protein:
- CYCS (PMID 16140939)

Interactions in context:
- [LAQ824 co-treated with Roscovitine] affects the localization of AIFM1 protein (PMID 16275999)
- [LAQ824 co-treated with Roscovitine] affects the folding of BAX protein (PMID 16275999)
- Roscovitine inhibits the reaction [sodium arsenite results in increased phosphorylation of BCL2 protein] (PMID 18501396)
- Roscovitine inhibits the reaction [sodium arsenite results in increased cleavage of CASP3 protein] (PMID 18501396)
- [LAQ824 co-treated with Roscovitine] results in decreased expression of CDKN1A protein (PMID 16275999)
- Roscovitine promotes the reaction [CDKN1A protein results in increased susceptibility to ZD 9331] (PMID 15342418)
- [LAQ824 co-treated with Roscovitine] affects the localization of CYCS protein (PMID 16275999)
- [LAQ824 co-treated with Roscovitine] affects the localization of DIABLO protein (PMID 16275999)
- [LAQ824 co-treated with Roscovitine] results in decreased expression of MCL1 protein (PMID 16275999)
- Roscovitine inhibits the reaction [sodium arsenite results in increased cleavage of PARP1 protein] (PMID 18501396)
- Roscovitine results in decreased phosphorylation of and results in decreased expression of RB1 protein (PMID 21217777)
- Roscovitine inhibits the reaction [Nicotine results in decreased expression of SLBP protein] (PMID 35929799)
- Roscovitine inhibits the reaction [Vehicle Emissions results in increased expression of SLC3A2 mRNA] (PMID 26621329)
- Roscovitine inhibits the reaction [Vehicle Emissions results in increased expression of SLC7A5 mRNA] (PMID 26621329)
- Roscovitine inhibits the reaction [Cadmium Chloride promotes the reaction [YAP1 protein binds to SMAD2 protein]] (PMID 28450285)
- Roscovitine inhibits the reaction [Cadmium Chloride promotes the reaction [YAP1 protein binds to SMAD3 protein]] (PMID 28450285)
- Roscovitine inhibits the reaction [Cadmium Chloride promotes the reaction [YWHAQ protein binds to VIM protein]] (PMID 28450285)
- Roscovitine inhibits the reaction [Cadmium Chloride results in increased phosphorylation of and results in increased cleavage of and results in increased secretion of VIM protein] (PMID 28450285)
- [LAQ824 co-treated with Roscovitine] results in decreased expression of XIAP mRNA (PMID 16275999)
- [LAQ824 co-treated with Roscovitine] results in decreased expression of XIAP protein (PMID 16275999)

Effects on cell and tissue processes:
- Roscovitine results in increased apoptotic process, in Colon, Cell Line, Tumor (PMID 21217777)
- [TNFSF10 protein co-treated with Roscovitine] results in increased apoptotic process, in Prostate, Cell Line, Tumor (PMID 15930312)
- [TNFSF10 protein co-treated with Roscovitine] results in increased apoptotic process, in Urinary Bladder, Cell Line, Tumor (PMID 15930312)
- Roscovitine promotes the reaction [10-hydroxycamptothecin analog affects cell population proliferation], in Lung, Cell Line, Tumor (PMID 24549232)
- Roscovitine promotes the reaction [9-aminocamptothecin results in decreased cell population proliferation], in Lung, Cell Line, Tumor (PMID 24549232)
- Roscovitine promotes the reaction [Irinotecan results in decreased cell population proliferation], in Lung, Cell Line, Tumor (PMID 24549232)
- Roscovitine promotes the reaction [rubitecan affects cell population proliferation], in Lung, Cell Line, Tumor (PMID 24549232)
- Roscovitine promotes the reaction [Topotecan affects cell population proliferation], in Lung, Cell Line, Tumor (PMID 24549232)
- Roscovitine results in decreased cell population proliferation, in Hepatocytes, Cell Line, Tumor (PMID 20100483)
- Roscovitine results in decreased cell population proliferation, in Brain, Cell Line, Tumor (PMID 39674444)
- Roscovitine results in increased negative regulation of mitotic cell cycle, in Lung, Cell Line, Tumor (PMID 24549232)
- Roscovitine results in increased negative regulation of mitotic cell cycle, in HEK293 Cells (PMID 19046382)
